Pathway: N-acetylneuraminate degradation
Organism: Marinomonas sp. (strain MWYL1)

Class: Amino-sugar metabolism

Sub-pathway: D-fructose 6-phosphate from N-acetylneuraminate
Step 5 of 5: Glucosamine-6-phosphate deaminase, gene nagB (Mmwyl1_1652), UniProt A6VVU9, EC 3.5.99.6
  alpha-D-glucosamine 6-phosphate + H2O = beta-D-fructose 6-phosphate + NH4(+) [RHEA:12172]
  Function: Catalyzes the reversible isomerization-deamination of glucosamine 6-phosphate (GlcN6P) to form fructose 6-phosphate (Fru6P) and ammonium ion.
  Evidence for the pathway: by sequence model
